EC 1.14.11.80: TET1 (BRENDA)

Protein:
- TET3 (O43151), TET2 (Q6N021), TET1 (Q8NFU7); Homo sapiens [Maiti 2011, Liu 2016]
- Tet3 (Q8BG87), Tet1 (Q3URK3), Tet2 (Q4JK59); Mus musculus [Minor 2013]

Natural substrates and products:
- 5-formylcytosine in DNA + 2-oxoglutarate + O2 -> 5-carboxycytosine in DNA + succinate + CO2; Homo sapiens [Maiti 2011, Liu 2016]
- 5-hydroxymethylcytosine in DNA + 2-oxoglutarate + O2 -> 5-formylcytosine in DNA + succinate + CO2 + H2O; Homo sapiens [Maiti 2011, Liu 2016]
- 5-methylcytosine in DNA + 2-oxoglutarate + O2 -> 5-hydroxymethylcytosine in DNA + succinate + CO2; Homo sapiens, Mus musculus [Maiti 2011, Minor 2013, Liu 2016]

Cofactors:
- 2-oxoglutarate; Mus musculus, Homo sapiens [Minor 2013, Liu 2016]
- ascorbate; Mus musculus, Homo sapiens [Minor 2013, Liu 2016]

Metals and ions:
- Fe2+ (0.075 mM ammonium iron(II) sulfate is used in optimized assay conditions); Homo sapiens [Liu 2016]
- Fe2+ (required); Mus musculus [Minor 2013]

Activators (+):
- ascorbate (ascorbate (0.0001-1 mM) significantly and specifically enhances enzyme-mediated generation of 5-hydroxymethylcytosine to 4fold above basal levels); Mus musculus [Minor 2013]

Inhibitors (-):
- phloretin; Mus musculus [Minor 2013]

Source tissue:
- MEF cell; Mus musculus [Minor 2013]

Cloning:
- expressed in HEK-293T cells and Sf9 insect cells; Homo sapiens [Liu 2016]

Purification:
- anti-FLAG M2 affinity gel filtration; Homo sapiens [Liu 2016]

Names used:
- ten eleven translocation; Homo sapiens [Maiti 2011]
- Ten-eleven translocation; Mus musculus, Homo sapiens [Minor 2013, Liu 2016]
- Tet methylcytosine dioxygenase; Mus musculus [Minor 2013]
- TET1; Homo sapiens [Liu 2016]
- TET1 (isoform); Homo sapiens, Mus musculus [Maiti 2011, Minor 2013]
- TET2; Homo sapiens [Liu 2016]
- TET2 (isoform); Homo sapiens, Mus musculus [Maiti 2011, Minor 2013]
- TET3; Homo sapiens [Liu 2016]
- TET3 (isoform); Homo sapiens, Mus musculus [Maiti 2011, Minor 2013]

References:
[Maiti 2011] Maiti, A.; Drohat, A. Thymine DNA glycosylase can rapidly excise 5-formylcytosine and 5-carboxylcytosine Potential implications for active demethylation of CpG sites (2011), J. Biol. Chem., 286, 35334-35338.
[Minor 2013] Minor, E.A.; Court, B.L.; Young, J.I.; Wang, G. Ascorbate induces ten-eleven translocation (Tet) methylcytosine dioxygenase-mediated generation of 5-hydroxymethylcytosine (2013), J. Biol. Chem., 288, 13669-13674.
[Liu 2016] Liu, M.; Denizio, J.; Kohli, R. Quantification of oxidized 5-methylcytosine bases and TET enzyme activity (2016), Methods Enzymol., 573, 365-385.